Beta-Adrenergic Receptor-Dependent Alterations in Murine Cardiac Transcript Expression Are Differentially Regulated by Gefitinib In Vivo
β-Adrenergic Receptor-Dependent Alterations in Murine Cardiac Transcript Expression Are Differentially Regulated by Gefitinib In Vivo . Jennifer A. Talarico, et al. PLoS One. 2014;9(6):e99195. PMC4047088, Figure 7

Stimulation of βAR leads to activation of G protein signaling to induce changes in transcript expression via classical cAMP-PKA-mediated signaling. βAR stimulation also induces the transactivation of EGFR, which alters transcript expression directly, or indirectly by antagonizing the classical βAR-cAMP-PKA pathway, effects that are blocked with Gef treatment.
